An Evolutionarily Conserved Function of Polycomb Silences the MHC Class I Antigen Presentation Pathway and Enables Immune Evasion in Cancer
An Evolutionarily Conserved Function of Polycomb Silences the MHC Class I Antigen Presentation Pathway and Enables Immune Evasion in Cancer. Marian L. Burr, et al. Cancer Cell. 2019 Oct 14;36(4):385-401.e8. PMC6876280

Candidate Homo sapiens genes, from OCR of the figure and alias matching: SUZ12, EZH2, EED, MTF2
